Pathway: S-adenosyl-L-methionine biosynthesis
Organism: Prochlorococcus marinus (strain MIT 9301)

Class: Amino-acid biosynthesis

Sub-pathway: S-adenosyl-L-methionine from L-methionine
Step 1 of 1: S-adenosylmethionine synthase, gene metK (P9301_03361), UniProt A3PB34, EC 2.5.1.6
  L-methionine + ATP + H2O = S-adenosyl-L-methionine + phosphate + diphosphate [RHEA:21080]
  Cofactors: Mg(2+), K(+)
  Location: Cytoplasm
  Function: Catalyzes the formation of S-adenosylmethionine (AdoMet) from methionine and ATP. The overall synthetic reaction is composed of two sequential steps, AdoMet formation and the subsequent tripolyphosphate hydrolysis which occurs prior to release of AdoMet from the enzyme.
  Evidence for the pathway: by sequence model
